Organisms with evidence: not recorded in this copy
Source: MetaCyc

Reactions in order:
1. UDP-α-D-glucose + luteolin => isoorientin + UDP + H+ (EC 2.4.1.M79)
   enzyme: luteolin C-glucosyltransferase, gene not recorded

This is the pathway isoorientin biosynthesis II

Identifier: PWY-8340
Pathway class: Flavone Biosynthesis
Expected taxonomic range: Viridiplantae
